The Coagulation Pathways Leading to the Formation of D-Dimer During Blood-Brain Barrier Disruption
Analysis of CSF D-Dimer to Identify Intrathecal Fibrin-Driven Autoimmunity in Patients With Multiple Sclerosis. Martin A. Schaller-Paule, et al. Neurol Neuroimmunol Neuroinflamm. 2022 May;9(3):e1150. PMC8906189, F4

During a blood-brain barrier (BBB) disruption, fibrinogen enters the CNS and is rapidly converted to fibrin by thrombin., Fibrin then immerses in pleiotropic roles of immune system activation by binding to the integrin receptor CD11b/CD18 of macrophages and microglia, leading to peripheral T-cell recruitment, axonal injury, demyelinization, and scar formation.,,, The fibrinolytic pathway (gray shaded) continues with the formation of cross-linked fibrin mesh by activated factor XIII (F XIIIa). The fibrin mesh is then degraded to soluble D-dimer and other fibrin degradation products (FDPs) by plasmin, itself activated by tissue-type plasminogen activator (tPA)., Prothrombin and Factor X (F X) are elevated in the plasma of patients with MS. In the CNS, they engage in the process modulated by activated Factor X (F Xa) of cleaving thrombin from prothrombin. Thrombin then exerts its starter function in the fibrinogenic pathway by converting fibrinogen to fibrin. In parallel, Factor XII (F XII) drives an adaptive cellular CD87-dependent autoimmune response mediated by dendritic cells (APC) and was shown to be elevated in the plasma of patients with MS during a relapse. Parts in this figure were edited based on data held under a free Creative Commons Attrition 3.0 license (commons.wikimedia.org/wiki/File:Microglia.svg). APC = antigen-presenting cell; BBB = blood-brain barrier; F = factor; FDP = fibrin degradation products; tPA = tissue-type plasminogen activator.

Possible Homo sapiens genes, matched automatically to the figure's text: APC, CD4, FDPS, PLG
